MNXR114283: 6-aminohexanoate-cyclic-oligomer amidohydrolase

Reaction: 6-aminohexanoic acid cyclic oligomer + H2O = N-(6-aminohexanoyl)-6-aminohexanoic acid zwitterion
Mass and charge balanced.
Compounds:
- 6-aminohexanoic acid cyclic oligomer (MNXM166619; chebi:133923), C12H22N2O2, charge 0, SMILES O=C1CCCCCNC(=O)CCCCCN1
- H2O (WATER; mnx:WATER), H2O, charge 0, SMILES [H]O[H]
- N-(6-aminohexanoyl)-6-aminohexanoic acid zwitterion (MNXM729277; chebi:78629), C12H24N2O3, charge 0, SMILES [NH3+]CCCCCC(=O)NCCCCCC(=O)[O-]
EC numbers: 3.5.1.117 (6-aminohexanoate-oligomer endohydrolase)

The same reaction in each source database:
- KEGG R10978 (6-aminohexanoate-cyclic-oligomer amidohydrolase): 6-Aminohexanoate cyclic oligomer + H2O <=> [N-(6-Aminohexanoyl)]n
